chondroitin sulfate degradation (metazoa)

Organism: Homo sapiens
Source: HumanCyc (Pathway Commons 12) PWY-6573

Chondroitin sulfate is a sulfated glycosaminoglycan composed of alternating units of cpd-12557 n-acetyl-β-d-galactosamine(β1,3)cpd-12521 β-d-glucuronate linked to each other by a β(1,4) linkage. It is usually found attached to proteins as part of a proteoglycan. Chondroitin sulfate is a major component of connective tissue matrix (such as skin and cartilage), but is also found on cell surface and basement membranes and in intracellular granules of certain cells. Functions in matrix locations are mainly structural, while functions in membranes are mainly as receptors. Degradation of chondroitin-sulfates chondroitin sulfate within the animal is part of many processes. For example, such degradation increases the permeability of connective tissues and decreases the viscosity of body fluids. Although some of the enzymes involved are circulated in the plasma, the general process of chondroitin sulfate degradation generally takes place in the lysosome. Chondroitin degradation promoted by bacterial of other enzymes is also involved in bacterial pathogenesis and the spread of toxins and venoms. The process starts with hydrolysis of the large chondroitin-sulfates chondroitin sulfate polymer to small segments, which is catalyzed by a family of enzymes known as hyaluronidases. One of these enzymes, encoded by the hs02883 hyal4, is a dedicated chondroitinase. Others, encoded by hs03763 hyal1 and hs02884 spam1, have higher affinity towards hyaluronan hyaluronan, but also degrade chondroitin sulfate at a lower rate. Depending on the enzyme, the large chondroitin sulfate polymers are degraded into smaller oligosaccharides, often hexa- and tetrasaccharides, and eventually into disaccharides. Since the sugars in the chondroitin sulfate molecule are sulfated, dedicated enzymes, such as the hs03665-monomer arylsulfatase b and hs06790-monomer n-acetylgalactosamine-6-sulfatase remove the sulfate groups, resulting in regular disaccharide molecules that can be degraded further into basic building blocks.
Evidence (PubMed): 570972

Steps in order:

Step 1. chondroitin sulfate + n H2O → n chondroitin sulfate disaccharide
Reaction: H2O + chondroitin sulfate => chondroitin sulfate disaccharide
Compartment: cytosol
Enzyme or catalyst: hyal-4 (HYAL4) | hyaluronidase PH-20 (SPAM1) | Hyal-1 (HYAL1) [lysosome] (EC 3.2.1.35)
This enzyme catalyzes the random hydrolysis of (1->4)-linkages between N-acetyl-β-D-glucosamine and D-glucuronate residues in hyaluronate. Also hydrolyses 1,4-β-D-glycosidic linkages between N-acetyl-galactosamine or N-acetylgalactosamine sulfate and glucuronic acid in chondroitin, chondroitin 4- and 6-sulfates, and dermatan.
Where:
  chondroitin sulfate disaccharide: any of chondroitin 4'-sulfate, chondroitin 6'-sulfate
Evidence (PubMed): 13271353, 19889881, 6421315, 9223416
Next: step 2, step 3

Step 2. [chondroitin]-6-O-sulfo-N-acetylgalactosamine + H2O → [chondroitin]-N-acetyl-galactosamine + sulfate + H+
Reaction: H2O + [chondroitin]-6-O-sulfo-N-acetylgalactosamine => H+ + [chondroitin]-N-acetyl-galactosamine + sulfate
Compartment: cytosol
Enzyme or catalyst: N-acetylgalactosamine-6-sulfatase (GALNS) [lysosomal lumen]; inhibited by chondroitin sulfate; inhibited by phosphate; inhibited by chloride; inhibited by heparan sulfate; inhibited by heparin (EC 3.1.6.4)
This enzyme catalyses the hydrolysis of the 6-sulfate groups of the chondroitin-galnac-6s [chondroitin]-6-o-sulfo-n-acetylgalactosamine units of chondroitin-sulfates chondroitin sulfate and of the keratan-gal-6s [keratan]-galactose 6'-sulfate units of keratan-6-sulfate keratan sulfate.
Where:
  [chondroitin]-6-O-sulfo-N-acetylgalactosamine = chondroitin 6'-sulfate
  [chondroitin]-N-acetyl-galactosamine: any of [chondroitin-sulfate]-beta-D-glucuronate
Evidence (PubMed): 39554, 1755850, 1953646
Next: step 4

Step 3. [chondroitin]-4-O-sulfo-N-acetylgalactosamine + H2O → [chondroitin]-N-acetyl-galactosamine + sulfate + H+
Reaction: H2O + [chondroitin]-4-O-sulfo-N-acetylgalactosamine => H+ + [chondroitin]-N-acetyl-galactosamine + sulfate
Compartment: cytosol
Enzyme or catalyst: ASB (ARSB) [lysosomal lumen] (EC 3.1.6.12)
Where:
  [chondroitin]-4-O-sulfo-N-acetylgalactosamine = chondroitin 4'-sulfate
Evidence (PubMed): 2303452, 1968043
Next: step 4

Step 4. an N-acetyl-beta-D-galactosalaminyl-[glycan] + H2O → a glycan + N-acetyl-beta-D-galactosamine
Reaction: an N-acetyl-beta-D-galactosalaminyl-[glycan] + H2O => N-acetyl-beta-D-galactosamine + a glycan
Compartment: cytosol
Enzyme or catalyst: beta-hexosaminidase B | beta-hexosaminidase A | HCC-7 (HS00629-MONOMER) [lysosome] | beta hexosaminidase S (EC 3.2.1.52)
Where:
  an N-acetyl-beta-D-galactosalaminyl-[glycan]: any of [dermatan]-N-acetyl-D-galactosamine, [chondroitin-sulfate]-beta-D-glucuronate, [chondroitin]-N-acetyl-galactosamine
  a glycan: any of glycerol, melibiose, linear maltodextrin, D-sedoheptulose, short heparan sulfate fragments, a beta-D-fructofuranoside, a linear malto-oligosaccharide, L-rhamnose, XXXG xyloglucan oligosaccharide, a glucosylated glycogenin, chondroitin 4'-sulfate, XLLG xyloglucan oligosaccharide, alditol, a sugar, a chitodextrin, heparan sulfate containing a glucuronate--N,3-O-disulfo-D-glucosamine disaccharide, D-ribose, N-acetyl-D-mannosamine, XXLG xyloglucan oligosaccharide, a GlcMan8(GlcNAc)2-glycoprotein, beta-D-xylose, chitin, aldose, an N-acetyl-beta-D-galactosalaminyl-[glycan], beta-D-fructofuranose, a limit dextrin, a GlcMan9(GlcNAc)2-glycoprotein, [chondroitin]-N-acetyl-galactosamine, N,N'-diacetylchitobiose, [dermatan-sulfate]-2-O-sulfo-alpha-L-iduronate, N-acetyl-alpha-D-glucosaminide, glucose, [dermatan]-N-acetyl-D-galactosamine, hyaluronic acid, L-arabinose, beta-D-glucose, beta-D-galactose, beta-D-Glucuronosyl-(1->4)-N-acetyl-alpha-D-glucosaminyl-(1->4)-beta-D-glucuronosylproteoglycan, a glycogen, L-xylulose, a (1->4)-beta-D-xylan oligosaccharide, [heparan sulfate]-N-acetyl-alpha-D-glucosamine, alpha-D-glucose, D-glucitol, alpha-maltose, D-glucosamine, [chondroitin-sulfate]-beta-D-glucuronate, keratan sulfate, an oligosaccharide, stachyose, lactose, an N-acetyl-beta-D-hexosaminide, L-iditol, N-acetyl-beta-neuraminate, 1,5-anhydro-D-mannitol, beta-D-glucuronosyl-[hyaluronan], Glc2Man9GlcNAc2, dermatan sulfate, alpha-D-xylopyranose, Glc3Man9GlcNAc2, heparan sulfate N-acetyl-alpha-D-glucosaminide, a large-branched glucan, a fucose, a sialyloligosaccharide, [dermatan]-alpha-L-iduronate, [keratan sulfate]-alpha-N-acetyl-D-glucosamine, [keratan sulfate]-alpha-N-acetyl-D-glucosamine-6-O-sulfate, D-glucose, N-acetyl-D-glucosamine, a keratan, beta-D-ribose, heparan sulfate, D-hexose, D-glucuronate, L-arabinitol, raffinose, xylitol, amylose, D-xylulose, (1->3)-alpha-D-glucan, N-acetyl-beta-D-galactosamine, a short glucan, D-mannose, XLXG xyloglucan oligosaccharide, L-sorbopyranose, beta-maltose, galactitol, chondroitin sulfate disaccharide, N-acetyl-beta-D-glucosamine, a long-linear glucan, heparosan-N-sulfate D-glucuronic acid, chondroitin 6'-sulfate, [dermatan]-4-O-sulfo-N-acetyl-D-galactosamine, alpha-D-galactose, maltotriose, N-acetylneuraminate, N-acetyl-alpha-D-galactosamine 1-phosphate, alpha-L-fucosyl-(1->2)-beta-D-galactosyl group, heparin, an N-acetyl-alpha-D-glucosaminide, beta-D-mannose, maltotetraose, an N-acetyl-D-galactosamine, alpha-D-mannoside, beta-(1->6)-galactobiose, sucrose, N-acetyl-alpha-D-glucosamine 1-phosphate, L-fucose, chondroitin sulfate, D-fructose, dermatan sulfate disaccharide, N-acetyl-alpha-D-galactosamine, alpha,alpha-trehalose, an N-acetyl-beta-D-hexosamine, a fucoidan, chitotriose, N-acyl-D-mannosamine, a limit dextrin with short branches, heparan sulfate alpha-D-glucosaminide 3-sulfate, starch, isomaltose, D-glyceraldehyde
  beta-hexosaminidase B = complex of 2 beta-hexosaminidase subunit beta chain A (HS00629-MONOMER), 2 beta-hexosaminidase subunit beta chain B (HS00629-MONOMER)
  beta-hexosaminidase A = complex of Beta-hexosaminidase subunit alpha (HEXA), beta-hexosaminidase subunit beta chain B (HS00629-MONOMER), beta-hexosaminidase subunit beta chain A (HS00629-MONOMER)
  beta hexosaminidase S = complex of 2 Beta-hexosaminidase subunit alpha (HEXA)
Evidence (PubMed): 8652542, 11707436

Participating genes (7): ARSB, GALNS, HEXA, HS00629-MONOMER, HYAL1, HYAL4, SPAM1